Tribromobisphenol A (cpd09473) in ModelSEED biochemistry

formula C15H13Br3O2, charge 0, mass 464.0; SMILES CC(C)(c1ccc(O)c(Br)c1)c1cc(Br)c(O)c(Br)c1; InChIKey WYBOEVJIVYIEJL-UHFFFAOYSA-N

Synonyms: 3,3',5-Tribromobisphenol A

KEGG C13621

Formed in:
- 2 H+ + Tetrabromobisphenol A <=> HBr + Tribromobisphenol A (rxn04685, EC 1.97.1.-)
Consumed in:
- H+ + Tribromobisphenol A <=> HBr + Dibromobisphenol A (rxn04686, EC 1.97.1.-)